Kinetic measurements of one enzymatic reaction
Homo sapiens: vitamin D 25-hydroxylase (EC 1.14.14.24), CYP2R1 (Q6VVX0). Source: Metabolism of vitamin D by human microsomal CYP2R1 (PMID 15465040).
  - forward direction; tissue lung; recombinant; pH 7.4, 37 °C; concentration(unknown compound) 3e-08 M, kcat/Km(Vitamin D2) 1.517e+04 M^-1 s^-1, concentration(NADPH) 0.0005 M, kcat 0.01017 ± 0.0006667 s^-1, Km(Vitamin D2) 6.7e-07 ± 1.2e-07 M, concentration(Vitamin D2) 0 to 1e-05 M

Reaction: H+ + NADPH + O2 + Vitamin D2 <-> H2O + NADP+ + 25-Hydroxyvitamin D2 (SABIO-RK)